STOM
Organism: Homo sapiens
Identifier: P27105
Protein name: Stomatin

Regulation collected from pathway and interaction resources:
- Signalling regulators without a cited paper, each acts on STOM: PRKACA, PRKX, PRKY [HPRD, PhosphoSite, phosphoELM]
- AR (Androgen receptor) regulates transcription of STOM [HTRIdb; PMID 20610535]
- Phosphorylation at Ser10 by PRKACA [HPRD, PhosphoSite, phosphoELM]; PRKX [HPRD, PhosphoSite, phosphoELM]; PRKY [HPRD, PhosphoSite, phosphoELM]
- Binding partners, no direction known: CYB5R3 [HINT, HuRI, IntAct; PMID 33961781, 32296183]; STOM [BioGRID, HINT, HPRD, HuRI; PMID 9642292]

Intercellular roles and location: ecm, intracellular, ion channel, peripheral, plasma membrane, transmembrane, transmembrane predicted, transporter